Organism: Chelativorans sp. (strain BNC1)

Sub-pathway: succinate from succinyl-CoA (ligase route)
Step 1 of 1: Succinate--CoA ligase [ADP-forming] subunit beta, gene sucC (Meso_3396), UniProt Q11CV8, EC 6.2.1.5
  succinyl-CoA + ADP + phosphate => succinate + ATP + CoA [RHEA:17661]
  succinyl-CoA + GDP + phosphate => GTP + succinate + CoA [RHEA:22120]
  Cofactors: Mg(2+)
  Function: Succinyl-CoA synthetase functions in the citric acid cycle (TCA), coupling the hydrolysis of succinyl-CoA to the synthesis of either ATP or GTP and thus represents the only step of substrate-level phosphorylation in the TCA. The beta subunit provides nucleotide specificity of the enzyme and binds the substrate succinate, while the binding sites for coenzyme A and phosphate are found in the alpha subunit.
  Evidence for the pathway: by sequence model

Pathway: tricarboxylic acid cycle (carbohydrate metabolism) in Chelativorans sp. (strain BNC1).
